A drug

Properties:
* Formula: (C34H32ClF3NO3)2. Zn
* Exact mass: 1252.3337
* Mol weight: 1255.51

Efficacy:
* Antineoplastic, LXR agonist

Targets:
* NR1H2 (LXRB)
* NR1H3 (LXRA)

Pathways of the targets:
* PPAR signaling pathway (hsa03320)

The drug described above: Abequolixron zinc (USAN)
KEGG drug D12299

Classification:
* Target-based classification of drugs > Nuclear receptors > Thyroid hormone like receptors > Liver X receptor like receptor > NR1H2 (LXRB)
* Target-based classification of drugs > Nuclear receptors > Thyroid hormone like receptors > Liver X receptor like receptor > NR1H3 (LXRA)

Comment:
* Chemical structure group: DG03218

Cross-references:
* CAS: 2648455-06-3
* PubChem: 497620712
